Activation of inflammation pathway leads to increased，Vascular endothelial dysfunction
Key event relationship 2981, AOP-Wiki
Upstream event: Activation of inflammation pathway
Downstream event: increased，Vascular endothelial dysfunction

Part of:
- Nrf2 inhibition leading to vascular disrupting effects via inflammation pathway (AOP 507)
- The AOP framework on ROS-mediated oxidative stress induced vascular disrupting effects (AOP 511)